Organism: Homo sapiens
Source: DisGeNet, disease

Members (3):
- ADAMTS10, FBN1, LTBP2

Category: Weill-Marchesani Syndrome, Autosomal Dominant